Curated model of A. baumannii ATCC 19606 (BioModels MODEL2406250008): Lipopolysaccharide biosynthesis
Organism: Acinetobacter baumannii ATCC 19606 = CIP 70.34 = JCM 6841
14 reactions and 13 genes.

1. D-arabinose-5-phosphate aldose-ketose-isomerase, EC 5.3.1.13
   D-Ribulose 5-phosphate <-> D-Arabinose 5-phosphate  (cytoplasm)

2. phosphoenolpyruvate:D-arabinose-5-phosphate C-(1-carboxyvinyl)transferase (phosphate-hydrolysing, 2-carboxy-2-oxoethyl-forming), EC 2.5.1.55
   Phosphoenolpyruvate + D-Arabinose 5-phosphate + H2O -> 3-Deoxy-D-manno-octulosonate 8-phosphate + Orthophosphate  (cytoplasm)
   Genes: PROKKA_02735

3. 3-Deoxy-D-manno-octulosonate-8-phosphate 8-phosphohydrolase, EC 3.1.3.45
   3-Deoxy-D-manno-octulosonate 8-phosphate + H2O -> 3-Deoxy-D-manno-octulosonate + Orthophosphate  (cytoplasm)
   Genes: PROKKA_03557

4. CTP:3-deoxy-D-manno-octulosonate cytidylyltransferase, EC 2.7.7.38
   3-Deoxy-D-manno-octulosonate + CTP -> Diphosphate + CMP-3-deoxy-D-manno-octulosonate  (cytoplasm)
   Genes: PROKKA_03100

5. CMP-3-deoxy-D-manno-oct-2-ulosonate:lipid IVA 3-deoxy-D-manno-oct-2-ulosonate transferase, EC 2.4.99.12
   2,3,2'3'-Tetrakis(3-hydroxytetradecanoyl)-D-glucosaminyl-1,6-beta-D-glucosamine 1,4'-bisphosphate + CMP-3-deoxy-D-manno-octulosonate -> 3-Deoxy-D-manno-octulosonyl-lipid IV(A) + CMP  (cytoplasm)
   Genes: PROKKA_01212

6. CMP-3-deoxy-D-manno-oct-2-ulosonate:(KDO)-lipid IVA 3-deoxy-D-manno-oct-2-ulosonate transferase, EC 2.4.99.13
   3-Deoxy-D-manno-octulosonyl-lipid IV(A) + CMP-3-deoxy-D-manno-octulosonate -> Di[3-deoxy-D-manno-octulosonyl]-lipid IV(A) + CMP  (cytoplasm)
   Genes: PROKKA_01212

7. Lauroyl-KDO2-lipid IV(A) + Acyl-carrier protein REVERSIBLE_RXN_SIGN Dodecanoyl-[acyl-carrier protein] + Di[3-deoxy-D-manno-octulosonyl]-lipid IV(A) Lauroyl-KDO2-lipid IV(A) + Acyl-carrier protein, EC 2.3.1.-
   Acyl-carrier protein + Lauroyl-KDO2-lipid IV(A) <-> Dodecanoyl-[acyl-carrier protein] + Di[3-deoxy-D-manno-octulosonyl]-lipid IV(A)  (cytoplasm)
   Genes: PROKKA_03584

8. lipid A biosynthesis (KDO)2-(lauroyl)-lipid iva acyltransferase, EC 2.3.1.-
   Tetradecanoyl-[acp] + Lauroyl-KDO2-lipid IV(A) -> Di[3-deoxy-D-manno-octulosonyl]-lipid A + Acyl-carrier protein  (cytoplasm)
   Genes: PROKKA_01994 or PROKKA_00696

9. UDP-N-acetylglucosamine acyltransferase, EC 2.3.1.129
   Tetradecanoyl-[acp] + UDP-N-acetyl-alpha-D-glucosamine -> Acyl-carrier protein + UDP-3-O-(3-hydroxytetradecanoyl)-N-acetylglucosamine  (cytoplasm)
   Genes: PROKKA_02658

10. UDP-3-O-[(3R)-3-hydroxymyristoyl]-N-acetylglucosamine amidohydrolase, EC 3.5.1.108
   UDP-3-O-(3-hydroxytetradecanoyl)-N-acetylglucosamine + H2O -> UDP-3-O-(3-hydroxytetradecanoyl)-D-glucosamine + Acetate  (cytoplasm)
   Genes: PROKKA_01230

11. UDP-3-O-[3-hydroxymyristoyl] glucosamine N-acyltransferase, EC 2.3.1.-
   UDP-3-O-(3-hydroxytetradecanoyl)-D-glucosamine + Tetradecanoyl-[acp] -> Acyl-carrier protein + UDP-2,3-bis(3-hydroxytetradecanoyl)glucosamine  (cytoplasm)
   Genes: PROKKA_02656

12. UDP-2,3-bis[(3R)-3-hydroxymyristoyl]-alpha-D-glucosamine 2,3-bis[(3R)-3-hydroxymyristoyl]-beta-D-glucosaminyl 1-phosphate phosphohydrolase, EC 3.6.1.54
   UDP-2,3-bis(3-hydroxytetradecanoyl)glucosamine + H2O -> UMP + Lipid X  (cytoplasm)
   Genes: PROKKA_02534

13. UDP-2,3-bis(3-hydroxytetradecanoyl)glucosamine:2,3-bis-(3-hydroxytetradecanoyl)-alpha-D-glucosaminyl-1-phosphate 2,3-bis(3-hydroxytetradecanoyl)-glucosaminyltransferase, EC 2.4.1.182
   Lipid X + UDP-2,3-bis(3-hydroxytetradecanoyl)glucosamine -> UDP + Lipid A disaccharide  (cytoplasm)
   Genes: PROKKA_03008

14. ATP:2,3,2',3'-tetrakis(3-hydroxytetradecanoyl)-D-glucosaminyl-beta-D-1,6-glucosaminyl-alpha-phosphate 4-O'-phosphotransferase, EC 2.7.1.130
   Lipid A disaccharide + ATP -> ADP + 2,3,2'3'-Tetrakis(3-hydroxytetradecanoyl)-D-glucosaminyl-1,6-beta-D-glucosamine 1,4'-bisphosphate  (cytoplasm)
   Genes: PROKKA_03101